Relations between molecules in a Saccharomyces cerevisiae pathway from KEGG.
These relations were computed from reaction records, so a cited paper may support only one of the underlying steps.

Each of phosphatidic acid, CTP is consumed under control of CDS1 [PMID 3718705, 8380172, 9407135].
CDP-diacylglycerol is consumed under control of CDS1.
1-phosphatidyl-1D-myo-inositol 4,5-bisphosphate is consumed under control of PLC1 [PMID 2550068, 2841328, 7612269, 7890667, 9360711, 11022047 and 5 more].
Each of phosphatidic acid, CTP is used to produce CDP-diacylglycerol [PMID 3718705, 8380172, 9407135].
1D-myo-inositol 1,4,5-trisphosphate is used to produce 1D-myo-inositol 1,4-bisphosphate [PMID 1718960, 7721860, 7761412, 8006039, 9430698, 10593988 and 1 more].
1-phosphatidyl-1D-myo-inositol is used to produce 1-phosphatidyl-1D-myo-inositol 3-phosphate [PMID 7628435, 8999962, 10766823, 10805725, 17651088, 20473789 and 2 more]; 1-phosphatidyl-1D-myo-inositol 4-phosphate [PMID 9148941, 9405935, 10101268, 10559940, 11279162, 11923287 and 1 more].
1D-myo-inositol 1,3,4,5-tetrakisphosphate is used to produce 1D-myo-inositol 1,3,4-trisphosphate [PMID 1718960, 7721860, 7761412, 8723348, 8769125, 9430698 and 5 more].
myo-inositol is used to produce 1-phosphatidyl-1D-myo-inositol, CMP [PMID 9407135].
1-phosphatidyl-1D-myo-inositol 3-phosphate is used to produce 1-phosphatidyl-1D-myo-inositol 3,5-bisphosphate [PMID 9660759].
1-phosphatidyl-1D-myo-inositol 4-phosphate is used to produce 1-phosphatidyl-1D-myo-inositol 4,5-bisphosphate [PMID 9211928, 12422219, 15464023, 16707488, 16880396, 16979564 and 4 more].
CDP-diacylglycerol is used to produce CTP, phosphatidic acid; 1-phosphatidyl-1D-myo-inositol [PMID 9407135]; CMP [PMID 9407135, 16547353, 16678169].
Each of 1D-myo-inositol 3-phosphate, 1D-myo-inositol 4-phosphate is used to produce myo-inositol [PMID 17068342].
1D-myo-inositol 1-phosphate is used to produce myo-inositol [PMID 1377913, 17068342].
1-phosphatidyl-1D-myo-inositol 4,5-bisphosphate is used to produce 1D-myo-inositol 1,4,5-trisphosphate [PMID 2550068, 2841328, 7612269, 7890667, 9360711, 11022047 and 5 more]; 1,2-diacyl-sn-glycerol [PMID 2550068, 2841328, 7890667, 9360711, 11022047, 11022048 and 3 more]; diglyceride [PMID 7612269, 11048639].
CDS1 controls production of CTP, phosphatidic acid; CDP-diacylglycerol [PMID 3718705, 8380172, 9407135].
PLC1 controls production of 1D-myo-inositol 1,4,5-trisphosphate [PMID 2550068, 2841328, 7612269, 7890667, 9360711, 11022047 and 5 more]; 1,2-diacyl-sn-glycerol [PMID 2550068, 2841328, 7890667, 9360711, 11022047, 11022048 and 3 more]; diglyceride [PMID 7612269, 11048639].
phosphatidic acid reacts with CTP [PMID 3718705, 8380172, 9407135].
myo-inositol reacts with CDP-diacylglycerol [PMID 9407135].
CDP-diacylglycerol reacts with diphosphoric acid.

Genes (2): CDS1, PLC1
Small molecules (20): 1,2-diacyl-sn-glycerol; 1-phosphatidyl-1D-myo-inositol; 1-phosphatidyl-1D-myo-inositol 3,5-bisphosphate; 1-phosphatidyl-1D-myo-inositol 3-phosphate; 1-phosphatidyl-1D-myo-inositol 4,5-bisphosphate; 1-phosphatidyl-1D-myo-inositol 4-phosphate; 1D-myo-inositol 1,3,4,5-tetrakisphosphate; 1D-myo-inositol 1,3,4-trisphosphate; 1D-myo-inositol 1,4,5-trisphosphate; 1D-myo-inositol 1,4-bisphosphate; 1D-myo-inositol 1-phosphate; 1D-myo-inositol 3-phosphate; 1D-myo-inositol 4-phosphate; CDP-diacylglycerol; CMP; CTP; diglyceride; diphosphoric acid; myo-inositol; phosphatidic acid

Pathway: Phosphatidylinositol signaling system